Primary bile acid metabolism and secondary bile acid metabolism pathways with microbially encoded enzymes
Gut microbiota and bile acids: Metabolic interactions and impacts on diabetic kidney disease. Ping Liu, et al. Curr Res Microb Sci. 2024;7(NA). PMC11670419, F1

Primary bile acid metabolism and secondary bile acid metabolism pathways with microbially encoded enzymes. The primary bile acids, cholic acid (CA) and chenodeoxycholic acid (CDCA), are synthesized from cholesterol in the liver through two metabolic pathways known as the classical pathway and the alternative pathway. In the intestine, bile acids are transformed by intestinal microorganisms into secondary bile acids, specifically DCA and LCA. The combined primary bile acids (taurocholic acid (TCA), glycocholic acid (GCA), taurochenodeoxycholate acid (TCDCA), and glycinchenodeoxycholic acid (GCDCA)) travel to the large intestine, where they are broken down by bile salt hydrolase (BSH) from various intestinal bacterial taxa. Additionally, they are further metabolized by different enzymes within intestinal cells, resulting in various iso- and oxygenated bile acids. In rodents, CDCA is converted into α-MCA and β-MCA. The primary bile acids cholic acid (CA) and chenodeoxycholic acid (CDCA) can undergo oxidation by 7α-hydroxysteroid dehydrogenase to form 7-oxoCA and 7-oxoCDCA, respectively. These can then be epimerized to urscholic acid (UCA) and ursodeoxycholic acid (UDCA) by 7β-hydroxysteroid dehydrogenase. Additionally, CA and CDCA can be converted to deoxycholic acid (DCA) and lithocholic acid (LCA) via the 7α-dehydroxylation pathway by intestinal bacteria. UCA and UDCA can undergo direct 7β-dehydroxylation or be epimerized back to CA and CDCA, followed by 7α-dehydroxylation to form DCA and LCA. These bile acids can also pass through epimers, known as 'ectopic' bile acids. The epimers of DCA and alloDCA are designated as (allo)DCA and (allo)LCA, along with their derivatives. (allo)DCA, which has two hydroxyl groups, can be oxidized to 3-oxoDCA by 3α-hydroxysteroid dehydrogenase (isoA) and/or to 12-oxoDCA by 12α-hydroxysteroid dehydrogenase (epiA). It can also be oxidized by 3β-hydroxysteroid dehydrogenase (isoB) or 12β-hydroxysteroid dehydrogenase (epiB) to form iso(allo)DCA and epi(allo)DCA, respectively. On the other hand, (allo)LCA is monohydroxylated at C3, leading to the production of only 3-oxo(allo)LCA and iso(allo)LCA. DCA and LCA reenter the liver through enterohepatic circulation, where they combine with glycine and taurine to form TDCA or TLCA

Possible Homo sapiens genes, matched automatically to the figure's text: CYP7A1, CYP27A1, GCA
